A lipid-related gene of Homo sapiens (LIPID MAPS Proteome Database).

EC Number: 3.1.3.56
Catalytic Activity: 1D-myo-inositol 1,3,4,5-tetrakisphosphate + H(2)O = 1D-myo-inositol 1,3,4-trisphosphate + phosphate.
Catalytic Activity: D-myo-inositol 1,4,5-trisphosphate + H(2)O = myo-inositol 1,4-bisphosphate + phosphate.
Function: Inositol 5-phosphatase, which converts inositol 1,4,5- trisphosphate to inositol 1,4-bisphosphate. Also converts phosphatidylinositol 4,5-bisphosphate to phosphatidylinositol 4- phosphate and inositol 1,3,4,5-tetrakisphosphate to inositol 1,3,4-trisphosphate in vitro. May be involved in modulation of the function of inositol and phosphatidylinositol polyphosphate- binding proteins that are present at membranes ruffles (By similarity).
Similarity: Belongs to the inositol 1,4,5-trisphosphate 5- phosphatase type II family.
Subcellular Location: Cytoplasm . Note=Predominantly localized to membrane ruffles.
BioCyc pathways: 1D-myo-inositol hexakisphosphate biosynthesis II (mammalian)
Reactome pathways: Synthesis of IP2, IP, and Ins in the cytosol; Synthesis of IP3 and IP4 in the cytosol; Synthesis of PIPs at the plasma membrane
GO function: inositol-1,3,4,5-tetrakisphosphate 5-phosphatase activity (IEA); inositol-1,4,5-trisphosphate 5-phosphatase activity (IEA); inositol-polyphosphate 5-phosphatase activity (IEA); phosphatidylinositol-3,4,5-trisphosphate 5-phosphatase activity (IEA)
GO process: inositol phosphate metabolic process (TAS); negative regulation of microtubule polymerization (IEA); negative regulation of neuron projection development (IEA); negative regulation of peptidyl-serine phosphorylation (IEA); phosphatidylinositol biosynthetic process (TAS); phosphatidylinositol dephosphorylation (IEA); phospholipid metabolic process (TAS); small molecule metabolic process (TAS)
GO component: cytoplasm (IDA); cytosol (TAS); dendritic shaft (IEA); growth cone (IEA); plasma membrane (IEA); ruffle (IDA)
Domains: Endonuclease/exonuclease/phosphatase; Inositol polyphosphate-related phosphatase

Name of this entry: INPP5J, inositol polyphosphate-5-phosphatase J (Homo sapiens).